Arylamine N-acetyltransferase 2 (gene NAT2, UniProt A9X844, HMDBP11517, locus 8p22)

Organism: Homo sapiens
Type: enzyme
General function: Involved in acetyltransferase activity
Domains: Acetyltransf_2 (PF00797)

Reactions:
Acetyl-CoA+an arylamine = Coenzyme A+an N-acetylarylamine (experimental data)
Paraxanthine = 5-Acetylamino-6-formylamino-3-methyluracil (experimental data; R07940)
reaction R08036 (experimental data)
reaction R08248 (experimental data)
reaction R08250 (experimental data)

Associated metabolites:
3-Aminosalicylic acid

Gene Ontology:
Function: catalytic activity; transferase activity; transferase activity, transferring acyl groups; transferase activity, transferring acyl groups other than amino-acyl groups; acyltransferase activity; acetyltransferase activity
Process: metabolic process

References:
PMID 18304320